C4A (Homo sapiens): relations recorded in Comparative Toxicogenomics Database
Gene-to-gene relations here were derived automatically, often by joining two papers through a shared chemical. They need not mean that one gene acts on the other.

C4A has its expression controlled by IL1B; TGFB1 [PMID 30165855].
C4A is affected by 17beta-estradiol [PMID 30165855]; 2-aminothiophenol [PMID 8435078]; D-penicillamine [PMID 8435078]; acrolein [PMID 32699268]; alpha-pinene [PMID 32699268]; aristolochic acid A [PMID 33212167]; benzo[a]pyrene [PMID 32234424]; bisphenol A [PMID 33376534, 37244401]; crocidolite asbestos [PMID 29553831]; doxorubicin [PMID 29803840, 30031762]; hydralazine [PMID 17183730]; lead(0) [PMID 28903495]; olanzapine [PMID 25821032]; ozone [PMID 23033980, 32699268]; paracetamol [PMID 29067470, 33387578]; valproic acid [PMID 17183730]; volatile organic compound [PMID 32699268].
C4A is in a complex with C1S.